Pathway figure: Scheme of the NRF2 signaling pathway
Paper: Aging, NRF2, and TAU: A Perfect Match for Neurodegeneration?. Mirjam Brackhan, et al. Antioxidants (Basel). 2023 Aug;12(8). PMC10451380, F1
Candidate Homo sapiens genes, from OCR of the figure and alias matching: KEAP1, RBX1, CUL3, CUL1, SFN, MAF

Caption: Scheme of the NRF2 signaling pathway. Dual-regulation model of NRF2 signaling. Neh2 and Neh6 domains of NRF2 participate in NRF2 degradation in response to redox and electrophile changes (KEAP1) and to signaling kinases, respectively. The Neh2 domain binds to the E3 ligase adapter KEAP1, which presents NRF2 for ubiquitination to the CUL3/RBX1 complex. The Neh6 domain requires previous phosphorylation by GSK-3β to bind to the E3 ligase adapter β-TrCP and subsequent ubiquitination by the CUL1/RBX1 complex. NRF2 signaling is activated in the presence of xenobiotics, reactive oxygen species (ROS)/electrophiles, or compounds like sulforaphane (SFN) or dimethyl fumarate (DMF) by the release from KEAP1 or β-TrCP binding and is translocated to the nucleus and binds to ARE consensus sequences, which allows for the activation of NRF2-dependent genes
